Curated chemical-gene interactions, Comparative Toxicogenomics Database
Organism: Rattus norvegicus

Interactions in context:
- [cobaltous chloride results in increased activity of HIF1A protein] which results in decreased susceptibility to the compound (PMID 14980978)

Compound: 2-chloroethyl isocyanate (MeSH C006995)
